One subsystem of Recon3D, a genome-scale metabolic model of Homo sapiens: 16 reactions and 25 genes.

reaction | equation | compartment | EC | gene rule | PMID
Gamma glutamyltransferase | Reduced glutathione + H2O <=> Cys Gly + L-Glutamate | extracellular space | 3.4.19.13 | (GGT5 or GGT1 or GGTLC1 or GGT2P or LOC102724197 or GGT7 or GGT6) or ((GGT5 or GGT1 or GGTLC1 or GGT2P or LOC102724197 or GGT7 or GGT6) and GGTLC2) | -
Alanyl aminopeptidase (cys-gly) (e) | Cys Gly + H2O => L-Cysteine + Glycine | extracellular space | 3.4.11.2, 3.4.13.18, 3.4.11.23, 3.4.11.1, 3.4.13.- | ANPEP | -
Glutathione peroxidase | 2 Reduced glutathione + Hydrogen peroxide => Oxidized glutathione + 2 H2O | extracellular space | 1.11.1.9 | GPX3 or GPX6 or GPX7 or GPX2 or GPX1 | -
Gamma-glutamylcyclotransferase | 5 L Glutamyl L alanine [extracellular space] => 5-Oxoproline [cytosol] + L-Alanine [cytosol] | several | - | GGCT | -
5-Oxoproline amidohydrolase (ATP-hydrolysing) (ir) | 5-Oxoproline + ATP + 2 H2O => ADP + L-Glutamate + H+ + Phosphate | cytosol | 3.5.2.9 | OPLAH | -
Glutathione hydralase (periplasmic) | Reduced glutathione + H2O <=> Cys Gly + L-Glutamate | cytosol | 3.4.19.13 | (GGT5 or GGT1 or GGTLC1 or GGT2P or LOC102724197 or GGT7 or GGT6) or ((GGT5 or GGT1 or GGTLC1 or GGT2P or LOC102724197 or GGT7 or GGT6) and GGTLC2) | -
Alanyl aminopeptidase (cys-gly) | Cys Gly + H2O => L-Cysteine + Glycine | cytosol | 3.4.11.2, 3.4.13.18, 3.4.11.23, 3.4.11.1, 3.4.13.- | ANPEP | -
Gamma-glutamylcysteine synthetase | ATP + L-Cysteine + L-Glutamate => ADP + Gamma-L-Glutamyl-L-cysteine + H+ + Phosphate | cytosol | 6.3.2.2 | GCLC and GCLM | -
Glutathione synthetase | ATP + Gamma-L-Glutamyl-L-cysteine + Glycine => ADP + Reduced glutathione + H+ + Phosphate | cytosol | 6.3.2.3 | GSS | -
Glutathione peridoxase | 2 Reduced glutathione + Hydrogen peroxide => Oxidized glutathione + 2 H2O | cytosol | 1.11.1.9 | PRDX2 or PRDX1 or GPX2 or GPX1 or PRDX1 or GPX1 or PRDX1 or PRDX2 or GPX4 or PRDX2 | -
Glutathione-disulfide reductase | Oxidized glutathione + H+ + Nicotinamide adenine dinucleotide - reduced <=> 2 Reduced glutathione + Nicotinamide adenine dinucleotide | cytosol | 1.8.1.7 | GSR | -
Glutathione transport into mitochondria | ATP [cytosol] + Reduced glutathione [cytosol] + H2O [cytosol] => ADP [cytosol] + Reduced glutathione [mitochondria] + H+ [cytosol] + Phosphate [cytosol] | several | - | - | -
Glutathione peroxidase  mitochondria | 2 Reduced glutathione + Hydrogen peroxide => Oxidized glutathione + 2 H2O | mitochondria | 1.11.1.9 | PRDX3 or PRDX3 or GPX4 or GPX1 | -
Glutathione-disulfide reductase, mitochondria | Oxidized glutathione + H+ + Nicotinamide adenine dinucleotide - reduced <=> 2 Reduced glutathione + Nicotinamide adenine dinucleotide | mitochondria | 1.8.1.7 | GSR | -
G-glutamyltransferase (e) | L-Alanine [cytosol] + Reduced glutathione [cytosol] => Cys Gly [extracellular space] + 5 L Glutamyl L alanine [extracellular space] | several | - | GGT3P or GGT1 or GGT1 or GGT1 | -
(5-L-Glutamyl)-L-amino-acid 5-glutamyltransferase (cyclizing) Glutathione metabolism EC:2.3.2.4 | Gamma-L-Glutamyl-L-cysteine => 5-Oxoproline + L-Cysteine | cytosol | 2.3.2.4 | GGCT | -

Subsystem: Glutathione metabolism